MNXR153186: 6-hydroxycyclohex-1-ene-1-carbonyl-CoA hydro-lyase (cyclohexa-1,5-diene-1-carbonyl-CoA-forming)

Reaction: cyclohexa-1,5-diene-1-carbonyl-CoA + H2O = 6-hydroxycyclohex-1-ene-1-carbonyl-CoA
Mass and charge balanced.
Compounds:
- cyclohexa-1,5-diene-1-carbonyl-CoA (MNXM1657; chebi:57374), C28H38N7O17P3S, charge -4, SMILES CC(C)(COP(=O)([O-])OP(=O)([O-])OC[C@H]1O[C@@H](N2C=NC3=C2N=CN=C3N)[C@H](O)[C@@H]1OP(=O)([O-])[O-])[C@@H](O)C(=O)NCCC(=O)NCCSC(=O)C1=CCCC=C1
- H2O (WATER; mnx:WATER), H2O, charge 0, SMILES [H]O[H]
- 6-hydroxycyclohex-1-ene-1-carbonyl-CoA (MNXM733397; chebi:57361), C28H40N7O18P3S, charge -4, SMILES CC(C)(COP(=O)([O-])OP(=O)([O-])OC[C@H]1O[C@@H](N2C=NC3=C2N=CN=C3N)[C@H](O)[C@@H]1OP(=O)([O-])[O-])[C@@H](O)C(=O)NCCC(=O)NCCSC(=O)C1=CCCCC1O
EC numbers: 4.2.1.100 (cyclohexa-1,5-dienecarbonyl-CoA hydratase)

The same reaction in each source database:
- KEGG R05597 (6-hydroxycyclohex-1-ene-1-carbonyl-CoA hydro-lyase (cyclohexa-1,5-diene-1-carbonyl-CoA-forming)): Cyclohexa-1,5-diene-1-carbonyl-CoA + H2O <=> 6-Hydroxycyclohex-1-ene-1-carbonyl-CoA
- MetaCyc 4.2.1.100-RXN: 6-hydroxycyclohex-1-ene-1-carbonyl-CoA <=> cyclohex-1,5-diene-1-carbonyl-CoA + H2O
- Rhea 21856: cyclohexa-1,5-diene-1-carbonyl-CoA + H2O = 6-hydroxycyclohex-1-ene-1-carbonyl-CoA
- ModelSEED rxn03876 (Cyclohexa-1,5-dienecarbonyl-CoA hydro-lyase; 6-hydroxycyclohex-1-ene-1-carbonyl-CoA hydro-lyase (cyclohexa-1,5-diene-1-carbonyl-CoA-forming); 6-hydroxycyclohex-1-enecarbonyl-CoA hydro-lyase (cyclohexa-1,5-dienecarbonyl-CoA-forming); R05597; cyclohexa-1,5-diene-1-carbonyl-CoA hydratase; cyclohexa-1,5-dienecarbonyl-CoA hydratase; cyclohexa-1,5-dienecarbonyl-CoA hydro-lyase (incorrect); dienoyl-CoA hydratase): H2O + Cyclohexa-1,5-dienecarbonyl-CoA = 6-Hydroxycyclohex-1-enecarbonyl-CoA
